Histamine receptor H3 antagonist
KEGG drug group DG01556

Class:
  Anti-allergic agent
  DG01557  Histamine receptor antagonist

Members:
  Betahistine
  D07522  Betahistine (INN)
  D01592  Betahistine mesilate (JP19)  <JP>
  D03102  Betahistine hydrochloride (USP)
  D03518  Cipralisant maleate (USAN)
